Summary of metabolic reprogramming and increased glycolysis in circulating leukocytes during critical illness
Transcriptional reprogramming of metabolic pathways in critically ill patients. Marek Nalos, et al. Intensive Care Med Exp. 2016 Dec;4:21. PMC4936987, F5

Summary of metabolic reprogramming and increased glycolysis in circulating leukocytes during critical illness. (1) Reduced entry into the oxidative phosphorylation. (2) diverting pyruvate away from oxidative phosphorylation. (3) Reduced activity in the tricarboxylic acid cycle. (4) Increased substrate supply to the pentose phosphate pathway. (5) Increased NADPH production. (6) Reduced biosynthesis. PKM2 pyruvate kinase 2, NADPH nicotinamide adenine dinucleotide phosphate, NADH nicotinamide adenine dinucleotide G-6-P glucose-6-phosphate
